Lipoprotein biosynthesis (diacylglyceryl transfer) in Mycobacterium avium (strain 104)

Class: Protein modification

Member: Phosphatidylglycerol--prolipoprotein diacylglyceryl transferase, gene lgt (MAV_3172), UniProt A0QHG7, EC 2.5.1.145
  L-cysteinyl-[prolipoprotein] + a 1,2-diacyl-sn-glycero-3-phospho-(1'-sn-glycerol) = an S-1,2-diacyl-sn-glyceryl-L-cysteinyl-[prolipoprotein] + sn-glycerol 1-phosphate + H(+) [RHEA:56712]
  Location: Cell membrane; Multi-pass membrane protein
  Evidence for the pathway: by sequence model
